Reaction: H2O + Carbonyl sulfide <-> CO2 + Hydrogen sulfide (SABIO-RK)
KEGG Reaction: R10535
MetaNetX Reaction: MNXR113866
Rhea Reaction: 38154 38153 38152 38151
MetaCyc Reaction: RXN-1901

Acidianus sp.: carbon disulfide hydrolase (EC 3.13.1.5), csh (G0WXL9). Source: Evolution of a new enzyme for carbon disulphide conversion by an acidothermophilic archaeon (PMID 22012399).
  - H2O + Carbonyl sulfide => Hydrogen sulfide + CO2; rate law Michaelis-Menten; recombinant; pH 7, 50 °C; concentration(Carbonyl sulfide) 0 to 0.00035 M, Km(Carbonyl sulfide) 2.2e-05 ± 3e-06 M, kcat 1800 s^-1, Vmax 0.001233 ± 5e-05 mol s^-1 g^-1